OST4 (SGD:S000002391)
Organism: Saccharomyces cerevisiae S288C
Type: Gene Ontology causal activity model

Annotated activities:
- OST4 acts in protein N-linked glycosylation [physical interaction: PMID 9405463]
- OST4 has protein-macromolecule adaptor activity [direct assay: PMID 12810948]
Other statements:
- OST4 (located in endoplasmic reticulum membrane) [mutant phenotype: PMID 10677492]
- OST4 (located in mitochondrion) [high throughput direct assay: PMID 26928762]
- OST4 (part of oligosaccharyltransferase complex) [physical interaction: PMID 9405463]